Pathway figure: Pathway leading from sarcomere protein gene mutation to hypertrophic cardiomyopathy and the role of an abnormal Ca2+response
Paper: An abnormal Ca2+ response in mutant sarcomere protein–mediated familial hypertrophic cardiomyopathy. Diane Fatkin, et al. J Clin Invest. 2000 Dec 1;106(11):1351-1359. PMC381468, F7

Caption: The pathway leading from sarcomere protein gene mutation to hypertrophic cardiomyopathy and the role of an abnormal Ca2+response. CsA and FK506 may increase cytoplasmic Ca2+ through interaction with calcineurin or by activation of the L-type Ca2+ channel. Cytoplasmic Ca2+ enters the sarcoplasmic reticulum by way of an ATPase-dependent calcium pump (SERCA) and exits by way of the inositol triphosphate receptor (InsP3R) and the ryanodine receptor (RyR). Small increases in Ca2+ trigger Ca2+-induced Ca2+ release (CICR) primarily through the RyR. Considerable Ca2+ is stored in the sarcomere. We hypothesize that sarcomeres containing mutant myosins (denoted by asterisks) store more Ca2+ than normal sarcomeres, causing a reduction in sarcoplasmic reticulum Ca2+ that signals a hypertrophic response. Most Ca2+ in the sarcomere and sarcoplasmic reticulum is bound to carrier proteins, whereas most Ca2+ in the cytoplasm is free. Diltiazem is an inhibitor of the L-type Ca2+ channel, whereas minoxidil is an activator of the K+ channel.
